iCN900: Cysteine and methionine metabolism
Organism: Clostridioides difficile 630
30 reactions and 22 genes.

- L-Cysteine + H2O -> Hydrogen sulfide + Ammonium + Pyruvate in the cytosol. Cysteine Desulfhydrase (EC 4.4.1.28, 4.4.1.8, 4.4.1.1), encoded by malY [CD630_30290] or CD630_24840 or CD630_26960 or CD630_27330.
- O Acetyl L homoserine + Hydrogen sulfide -> Acetate + H+ + L-Homocysteine in the cytosol. O acetylhomoserine  thiol  lyase (EC 2.5.1.49), encoded by metY [CD630_18250].
- O Acetyl L homoserine + Methanethiol <-> Acetate + H+ + L-Methionine in the cytosol. O acetylhomoserine  thiol  lyase (EC 2.5.1.49), encoded by metY [CD630_18250] and cysK [CD630_15940].
- L-Methionine <-> H+ + D-Methionine in the cytosol. METRR, encoded by orr [CD630_04480] or racX [CD630_20280] or CD630_28190.
- H2O + L-Methionine -> 2-Oxobutanoate + Methanethiol + Ammonium in the cytosol. Methionine g lyase (EC 4.4.1.11), encoded by mdeA [CD630_35770].
- S-Adenosyl-L-methionine + L-Homocysteine <-> S-Adenosyl-L-homocysteine + H+ + L-Methionine in the cytosol. Homocysteine S-methyltransferase (EC 2.1.1.10), encoded by CD630_35960.
- S-Adenosyl-L-homocysteine + H2O -> Adenine + S-Ribosyl-L-homocysteine in the cytosol. S-adenosylhomocysteine nucleosidase (EC 3.2.2.9), encoded by mtnN [CD630_26110].
- S-Ribosyl-L-homocysteine -> 4,5-dihydroxy-2,3-pentanedione + L-Homocysteine in the cytosol. S-ribosylhomocysteine cleavage enzyme (EC 4.4.1.21), encoded by luxS [CD630_35980].
- 5-Methyltetrahydrofolate + L-Homocysteine -> H+ + L-Methionine + 5,6,7,8-Tetrahydrofolate in the cytosol. Methionine synthase (EC 2.1.1.13), encoded by CD630_35960.
- ATP + H2O + L-Methionine -> S-Adenosyl-L-methionine + Phosphate + Diphosphate in the cytosol. Methionine adenosyltransferase (EC 2.5.1.6), encoded by metK [CD630_01300].
- S-Adenosyl-L-methionine + H+ -> S-Adenosylmethioninamine + CO2 in the cytosol. Adenosylmethionine decarboxylase (EC 4.1.1.50), encoded by speH [CD630_08890].
- S-Adenosylmethioninamine + Putrescine -> 5-Methylthioadenosine + H+ + Spermidine in the cytosol. Spermidine synthase (EC 2.5.1.16), encoded by speE [CD630_08900].
- S-Adenosylmethioninamine + Spermidine <-> 5-Methylthioadenosine + H+ + Spermine in the cytosol. Spermine synthase (EC 2.5.1.22, 2.5.1.16), encoded by speE [CD630_08900].
- 5-Methylthioadenosine + H2O -> 5-Methylthio-D-ribose + Adenine in the cytosol. Methylthioadenosine nucleosidase (EC 3.2.2.9, 3.2.2.16), encoded by mtnN [CD630_26110].
- 5-Methylthio-D-ribose + ATP -> 5-Methylthio-5-deoxy-D-ribose 1-phosphate + ADP + H+ in the cytosol. 5-methylthioribose kinase (EC 2.7.1.100), no gene assigned.
- 5-Methylthio-5-deoxy-D-ribose 1-phosphate -> 5-Methylthio-5-deoxy-D-ribulose 1-phosphate in the cytosol. 5-methylthioribose-1-phosphate isomerase (EC 5.3.1.23), no gene assigned.
- 5-Methylthio-5-deoxy-D-ribulose 1-phosphate -> 2 hydroxy 3 keto 5 methylthiopentenyl 1 phosphate in the cytosol. DM1PE_2, no gene assigned.
- 5-Methylthio-5-deoxy-D-ribulose 1-phosphate + 2 H+ -> H2O + 5-(methylthio)-2,3-dioxopentyl phosphate in the cytosol. M51PH, no gene assigned.
- 5-(methylthio)-2,3-dioxopentyl phosphate -> 2-hydroxy-3-keto-5-methylthio-1-phosphopentene in the cytosol. M523I, no gene assigned.
- 2-hydroxy-3-keto-5-methylthio-1-phosphopentene + H2O -> 5-(methylthio)-2,3-dioxopentyl phosphate + 2 H+ + Phosphate in the cytosol. H23KMP, no gene assigned.
- H2O + 5-(methylthio)-2,3-dioxopentyl phosphate -> 5-(methylthio)-2,3-dioxopentyl phosphate + 2 H+ + Phosphate in the cytosol. M5DPP, no gene assigned.
- Acetyl-CoA + Spermine <-> N1-Acetylspermidine + CoA in the cytosol. SPMDAT1_2, encoded by bltD [CD630_12120].
- Acetyl-CoA + Spermidine <-> CoA + H+ + N8-Acetylspermidine in the cytosol. Spermidine acetyltransferase (N8) (EC 2.6.1.29, 2.3.1.57), encoded by bltD [CD630_12120].
- Glycine + NAD+ + 5,6,7,8-Tetrahydrofolate -> CO2 + 5,10-Methylenetetrahydrofolate + NADH + Ammonium in the cytosol. Glycine Cleavage System (EC 1.4.4.2, 1.8.1.4, 2.1.2.10), no gene assigned.
- S-Adenosyl-L-homocysteine + H2O -> Adenosine + L-Homocysteine in the cytosol. Adenosylhomocysteinase (EC 3.3.1.1), encoded by mtnN [CD630_26110].
- L-Cysteine + H+ + Unsulfurated <-> L-Alanine + Sulfurated in the cytosol. LCYSTST, encoded by iscS1 [CD630_07530] or iscS2 [CD630_12790] or CD630_30320 or CD630_36700.
- L-Homoserine + Succinyl-CoA -> CoA + O-Succinyl-L-homoserine in the cytosol. Homoserine O-succinyltransferase (EC 2.3.1.46), encoded by metA [CD630_18260].
- L-Cysteine + O-Succinyl-L-homoserine -> L-Cystathionine + H+ + Succinate in the cytosol. O-succinylhomoserine lyase (L-cysteine) (EC 2.5.1.48), encoded by metY [CD630_18250].
- L-Cystathionine + H2O -> L-Homocysteine + Ammonium + Pyruvate in the cytosol. Cystathionine b-lyase (EC 4.4.1.8), encoded by malY [CD630_30290] or CD630_24840 or CD630_26960 or CD630_27330.
- Acetyl-CoA + L-Homoserine -> O Acetyl L homoserine + CoA in the cytosol. Homoserine O trans acetylase (EC 2.3.1.31), no gene assigned.

Genes: metY, speE, speH, malY, CD630_24840, CD630_26960, CD630_27330, iscS1, iscS2, CD630_30320, CD630_36700, bltD, orr, racX, CD630_28190, mtnN, mdeA, metA, cysK, luxS, CD630_35960, metK